Transport systems of one family in the Transporter Classification Database ().

Protein: AGP24898.1

Protein: WP_187185414.1

Protein: XOS13055.1

Protein: STV64597.1

Protein: MDY1927352.1

The entry described above is Family 1.M.26 (TC 1.M.26).